Relations of Homo sapiens HAPLN2 in Comparative Toxicogenomics Database, through Pathway Commons

HAPLN2 is affected by 4,4'-sulfonyldiphenol [PMID 33476716]; 5-fluorouracil [PMID 16584549]; Arsenic [PMID 18414638, 25304211]; BKM120 [PMID 36139627]; Licochalcone B [PMID 33647349]; Resveratrol [PMID 23557933]; benzo[a]pyrene [PMID 22316170, 27901495]; fulvestrant [PMID 31601247]; lead(0) [PMID 28903495]; paracetamol [PMID 22230336]; sotorasib [PMID 36139627]; trametinib [PMID 36139627]; triclosan [PMID 30510588].